Automatic matches of the figure's words to Homo sapiens gene names (unchecked): BMP1, PRCP, PGPEP1, NDUFAB1, CPAT1, CXCR1, BLM, CPP, ATP8A2

Caption: (A) A linear model for the BLM, TLM, and ZBM hybrid NRPS-PKS templated assembly of the BLM, TLM, and ZBM aglycones from nine amino acids and one acetate. Abbreviations for NRPS and PKS domains are: A, adenylation; ACP, acyl carrier protein; AL, acyl CoA ligase; AT, acyltransferase; C and C’, condensation; Cy, cyclization; KR, ketoreductase; KS, ketosynthase; MT, methyltransferase; Ox, oxidation; PCP, peptidyl carrier protein. (B) Proposed pathway for BLM, TLM, and ZBM aglycone biosynthesis. [?] indicates a step whose enzyme activity could not be identified within the sequenced BLM, TLM, and ZBM clusters. While all intermediates for TLM and ZBM biosynthesis are hypothetical, the analogous compounds, except the ones in brackets, have been identified in BLM biosynthesis from S. verticillus fermentation as the corresponding free acids.
Paper: Comparative Analysis of the Biosynthetic Gene Clusters and Pathways for Three Structurally Related Antitumor Antibiotics Bleomycin, Tallysomycin and Zorbamycin. Ute Galm, et al. J Nat Prod. ;74(3):526-536. PMC3064724, F2a
Pathway figure: Comparative Analysis of the Biosynthetic Gene Clusters and Pathways for Three Structurally Related Antitumor Antibiotics Bleomycin, Tallysomycin and Zorbamycin
